EC 2.7.8.7: holo-[acyl-carrier-protein] synthase (BRENDA) (part 2 of 5)

Mootz, H.D.; Schoergendorfer, K.; Marahiel, M.A. Functional characterization of 4'-phosphopantetheinyl transferase genes of bacterial and fungal origin by complementation of Saccharomyces cerevisiae lys5 (2002), FEMS Microbiol. Lett., 213, 51-57.
Organisms: Aspergillus nidulans, Aspergillus nidulans FGSC4, Bacillus subtilis, Brevibacillus brevis, no activity in Saccharomyces cerevisiae, Saccharomyces cerevisiae, Schizosaccharomyces pombe, Schizosaccharomyces pombe ATCC 24843
Protein: yeast, strain lys5 [no activity in Saccharomyces cerevisiae]; yeast [Saccharomyces cerevisiae]; strain ATCC24843 [Schizosaccharomyces pombe, Schizosaccharomyces pombe ATCC 24843]
Natural substrates and products: CoA + apo-[acyl-carrier protein] <=> adenosine 3',5'-bisphosphate + holo-[acyl-carrier protein] [Bacillus subtilis]; CoA + apo-[acyl-carrier protein] <=> adenosine 3',5'-bisphosphate + holo-[acyl-carrier protein] (posttranslational conversion of the alpha-aminoadipate semialdehyde reductase Lys2 in lysine biosynthesis) [Saccharomyces cerevisiae]; CoA + apo-[alpha-aminoadipate semialdehyde reductase Lys2] <=> adenosine 3',5'-bisphosphate + holo-[alpha-aminoadipate semialdehyde reductase Lys2] [Saccharomyces cerevisiae]
Substrates and products: CoA + apo-[acyl-carrier protein] <=> adenosine 3',5'-bisphosphate + holo-[acyl-carrier protein] [Saccharomyces cerevisiae]
Cloning: PPTase gene gsp complemented the lys5 deletion in Saccharomyces cerevisiae [Brevibacillus brevis]; PPtase gene npgA complements the lys5 deletion in Saccharomyces cerevisiae [Aspergillus nidulans]; PPtase gene q10474, the putative lys7 gene, complements the lys5 deletion in Saccharomyces cerevisiae [Schizosaccharomyces pombe]; PPTase gene Sfp and Gsp complemented the lys5 deletion in Saccharomyces cerevisiae [Bacillus subtilis]
Names used: 4'-phosphopantetheinyl transferase [Saccharomyces cerevisiae]

Joshi, A.K.; Zhang, L.; Rangan, V.S.; Smith, S. Cloning, expression, and characterization of a human 4'-phosphopantetheinyl transferase with broad substrate specificity (2003), J. Biol. Chem., 278, 33142-33149.
Organisms: Homo sapiens
Protein: human
Natural substrates and products: CoA + apo-[acyl-carrier protein] <=> adenosine 3',5'-bisphosphate + holo-[acyl-carrier protein]; CoA + apo-[alpha-aminoadipate semialdehyde dehydrogenase] <=> adenosine 3',5'-bisphosphate + holo-[alpha-aminoadipate semialdehyde dehydrogenase] (phosphopantetheinylation of the enzyme involved in lysine catabolism)
Substrates and products: CoA + apo-[alpha-aminoadipate semialdehyde dehydrogenase] <=> adenosine 3',5'-bisphosphate + holo-[alpha-aminoadipate semialdehyde dehydrogenase] (phosphopantetheinylation of the enzyme in volved in lysine catabolism); CoA + apo-[peptidyl carrier protein] <=> adenosine 3',5'-bisphosphate + holo-[peptidyl-carrier protein]; single broad specificity enzyme for all posttranslational 4'-phosphopantetheinylation reactions, also capable of phosphopantetheinylation of peptidyl carrier and acyl carrier proteins from prokaryotes
KM: 0.0031 mM for apo-acyl-carrier protein (pH 7.0, 37°C, human acyl carrier protein f as as substrate); 0.0064 mM for apo-peptidyl carrier protein (pH 7.0, 37°C); 0.0075 mM for apo-acyl-carrier protein (pH 7.0, 37°C, human acyl carrier protein mit as substrate); 0.021 mM for apo-ACP (pH 7.0, 37°C, Bacillus subtilis acyl carrier protein-A as substrate)
Localisation: cytosol
Subunits: monomer
Cloning: cloned and expressed in Sf9 insect cells
Names used: 4'-phosphopantetheinyl transferase; human PPTase

Reed, M.A.C.; Schweizer, M.; Szafranska, A.E.; Arthur, C.; Nicholson, T.P.; Cox, R.J.; Crosby, J.; Crump, M.P.; Simpson, T.J. The type I rat fatty acid synthase ACP shows structural homology and analogous biochemical properties to type II ACPs (2003), Org. Biomol. Chem., 1, 463-471.
Organisms: Rattus norvegicus
Protein: rat
Cloning: region from the rat FAS including putative acyl carrier protein cloned and overexpressed in Escherichia coli strains DH5alpha and BL21(DE3)
Purification: recombinant enzyme, expressed in Escherichia coli
Names used: type I rat fatty acid synthase ACP

Daubaras, D.L.; Wilson, E.M.; Black, T.; Strickland, C.; Beyer, B.M.; Orth, P. Crystallization and preliminary X-ray analysis of the acyl carrier protein synthase (AcpS) from Staphylococcus aureus (2004), Acta Crystallogr. Sect. D, 60, 773-774.
Organisms: Staphylococcus aureus
Crystal structure: hanging-drop vapor-diffusion method
Purification: recombinant enzyme
Names used: AcpS; acyl carrier protein synthase

Finking, R.; Mofid, M.R.; Marahiel, M.A. Mutational analysis of peptidyl carrier protein and acyl carrier protein synthase unveils residues involved in protein-protein recognition (2004), Biochemistry, 43, 8946-8956.
Organisms: Bacillus subtilis
KM: KM-values numbers with mutants of peptidyl-carrier protein as substrate
kcat: turnover numbers with mutants of peptidyl-carrier protein as substrate
Variants: K44A (mutant enzyme exhibits catalytic efficiencies that are diminished by factor 500 compared to wild-type enzyme); R14A (mutant enzyme exhibits catalytic efficiencies that are diminished by factor 500 compared to wild-type enzyme)
Cloning: expression in Escherichia coli, mutant enzymes
Purification: AcpS mutant enzymes
Names used: AcpS (acyl carrier protein synthases that recognize carrier protein from primary metabolism); PPTase

Gilbert, A.M.; Kirisits, M.; Toy, P.; Nunn, D.S.; Failli, A.; Dushin, E.G.; Novikova, E.; Petersen, P.J.; Joseph-McCarthy, D.; McFadyen, I.; Fritz, C.C. Anthranilate 4H-oxazol-5-ones: novel small molecule antibacterial acyl carrier protein synthase (AcpS) inhibitors (2004), Bioorg. Med. Chem. Lett., 14, 37-41.
Organisms: Bacillus subtilis
Inhibitors (-): 2-[[2-(4-chloro-phenyl)-5-oxo-oxazolidin-(4E)-ylidenemethyl]-amino]-5-fluoro-benzoic acid (IC50: 0.0021 mM); 2-[[2-(4-chloro-phenyl)-5-oxo-oxazolidin-(4E)-ylidenemethyl]-amino]-benzoic acid (IC50: 0.015 mM); 5-bromo-2-[[2-(3-fluoro-4-trifluoromethyl-phenyl)-5-oxo-oxazolidin-(4E)-ylidenemethyl]-amino]-benzoic acid (IC50: 0.0015 mM); 5-bromo-2-[[2-(4-chloro-phenyl)-5-oxo-oxazolidin-(4E)-ylidenemethyl]-amino]-benzoic acid (IC50: 0.0034 mM); 5-bromo-4-chloro-2-[[5-oxo-2-(4-trifluoromethyl-phenyl)-oxazolidin-(4E)-ylidenemethyl]-amino]-benzoic acid (IC50: 0.002 mM); 5-carboxyamino-2-[[2-(3-fluoro-4-trifluoromethyl-phenyl)-5-oxo-oxazolidin-(4E)-ylidenemethyl]-amino]-benzoic acid (IC50: 0.00013 mM); 5-chloro-2-[[2-(3-fluoro-4-trifluoromethyl-phenyl)-5-oxo-oxazolidin-(4E)-ylidenemethyl]-amino]-benzoic acid (IC50: 0.0011 mM); 5-fluoro-2-[[5-oxo-2-(4-trifluoromethyl-phenyl)-oxazolidin-(4E)-ylidenemethyl]-amino]-benzoic acid (IC50: 0.0019 mM); 5-iodo-2-[[2-(4-chloro-phenyl)-5-oxo-oxazolidin-(4E)-ylidenemethyl]-amino]-benzoic acid (IC50: 0.0013 mM); 5-methyl-2-[[2-(3-fluoro-4-trifluoromethyl-phenyl)-5-oxo-oxazolidin-(4E)-ylidenemethyl]-amino]-benzoic acid (IC50: 0.00027 mM); 5-methyl-2-[[5-oxo-2-(3-trifluoromethoxy-phenyl)-oxazolidin-(4E)-ylidenemethyl]-amino]-benzoic acid (IC50: 0.0044 mM); 5-methyl-2-[[5-oxo-2-(4-trifluoromethyl-phenyl)-oxazolidin-(4E)-ylidenemethyl]-amino]-benzoic acid (IC50: 0.00083 mM)
IC50: 0.00013 mM for 5-carboxyamino-2-[[2-(3-fluoro-4-trifluoromethyl-phenyl)-5-oxo-oxazolidin-(4E)-ylidenemethyl]-amino]-benzoic acid (IC50: 0.00013 mM); 0.00027 mM for 5-methyl-2-[[2-(3-fluoro-4-trifluoromethyl-phenyl)-5-oxo-oxazolidin-(4E)-ylidenemethyl]-amino]-benzoic acid (IC50: 0.00027 mM); 0.00083 mM for 5-methyl-2-[[5-oxo-2-(4-trifluoromethyl-phenyl)-oxazolidin-(4E)-ylidenemethyl]-amino]-benzoic acid (IC50: 0.00083 mM); 0.0011 mM for 5-chloro-2-[[2-(3-fluoro-4-trifluoromethyl-phenyl)-5-oxo-oxazolidin-(4E)-ylidenemethyl]-amino]-benzoic acid (IC50: 0.0011 mM); 0.0013 mM for 5-iodo-2-[[2-(4-chloro-phenyl)-5-oxo-oxazolidin-(4E)-ylidenemethyl]-amino]-benzoic acid (IC50: 0.0013 mM); 0.0015 mM for 5-bromo-2-[[2-(3-fluoro-4-trifluoromethyl-phenyl)-5-oxo-oxazolidin-(4E)-ylidenemethyl]-amino]-benzoic acid (IC50: 0.0015 mM); 0.0019 mM for 5-fluoro-2-[[5-oxo-2-(4-trifluoromethyl-phenyl)-oxazolidin-(4E)-ylidenemethyl]-amino]-benzoic acid (IC50: 0.0019 mM); 0.002 mM for 5-bromo-4-chloro-2-[[5-oxo-2-(4-trifluoromethyl-phenyl)-oxazolidin-(4E)-ylidenemethyl]-amino]-benzoic acid (IC50: 0.002 mM); 0.0021 mM for 2-[[2-(4-chloro-phenyl)-5-oxo-oxazolidin-(4E)-ylidenemethyl]-amino]-5-fluoro-benzoic acid (IC50: 0.0021 mM); 0.0034 mM for 5-bromo-2-[[2-(4-chloro-phenyl)-5-oxo-oxazolidin-(4E)-ylidenemethyl]-amino]-benzoic acid (IC50: 0.0034 mM); 0.0044 mM for 5-methyl-2-[[5-oxo-2-(3-trifluoromethoxy-phenyl)-oxazolidin-(4E)-ylidenemethyl]-amino]-benzoic acid (IC50: 0.0044 mM); 0.015 mM for 2-[[2-(4-chloro-phenyl)-5-oxo-oxazolidin-(4E)-ylidenemethyl]-amino]-benzoic acid (IC50: 0.015 mM)
Names used: AcpS; acyl carrier protein synthase

Weissman, K.J.; Hong, H.; Oliynyk, M.; Siskos, A.P.; Leadlay, P.F. Identification of a phosphopantetheinyl transferase for erythromycin biosynthesis in Saccharopolyspora erythraea (2004), ChemBioChem, 5, 116-125.
Organisms: Saccharopolyspora erythraea
Substrates and products: SePptII is active in phosphopantetheinyl transfer with an acyl carrier protein-thioesterase didomain from the erythromycin polyketide synthase as substrate. SePptII provides complete modification of acyl-carrier protein-thioesterase and of an entire multienzymne subunit from the erythromycin polyketide synthase
Cloning: expression in Escherichia coli
Names used: phosphopantetheinyl transferase; SePptII

Cai, X.; Herschap, D.; Zhu, G. Functional characterization of an evolutionarily distinct phosphopantetheinyl transferase in the apicomplexan Cryptosporidium parvum (2005), Eukaryot. Cell, 4, 1211-1220.
Organisms: Cryptosporidium parvum
Protein: SFP1 (Q5I4D4)
Substrates and products: acetyl-CoA + apo-[acyl-carrier protein] -> CoA + acetyl-[acyl-carrier protein] (recombinant enzyme); CoA + apo-[acyl-carrier protein] -> adenosine 3',5'-bisphosphate + holo-[acyl-carrier protein] (recombinant enzyme)
Localisation: cytosol
Cloning: CpSFP-PPT is expressed from an artificially synthesized gene with codon usage optimized for Escherichia coli
Names used: CpSFP-PPT

Finking, R.; Solsbacher, J.; Konz, D.; Schobert, M.; Schäfer, A.; Jahn, D.; Marahiel, M.A. Characterization of a new type of phosphopantetheinyl transferase for fatty acid and siderophore synthesis in Pseudomonas aeruginosa (2002), J. Biol. Chem., 277, 50293-50302.
Organisms: Pseudomonas aeruginosa
Substrates and products: CoA + apo-[acyl-carrier protein] -> adenosine 3',5'-bisphosphate + holo-[acyl-carrier protein]; CoA + apo-[peptidyl-carrier protein] -> adenosine 3',5'-bisphosphate + holo-[peptidyl-carrier protein]
KM: 0.0011 mM for CoA
kcat: 2.8 s-1 for CoA
Subunits: monomer
Molecular weight: 27000 Da (C-terminal His6-tag fusion protein, gel filtration)
pH optimum: 6.5 (activity with apo-[acyl-carrier protein])
pH range: 5-7 (pH 5: less than 27% of maximal activity, pH 7: less than 62% of maximal activity, activity with apo-[acyl-carrier protein])
Cloning: overexpression as a C-terminal His6-tag fusion protein in Escherichia coli
Purification: recombinant C-terminal His6-tag fusion protein
Names used: PcpS

Barekzi, N.; Joshi, S.; Irwin, S.; Ontl, T.; Schweizer, H.P. Genetic characterization of pcpS, encoding the multifunctional phosphopantetheinyl transferase of Pseudomonas aeruginosa (2004), Microbiology, 150, 795-803.
Organisms: Pseudomonas aeruginosa
Natural substrates and products: CoA + apo-[acyl-carrier protein] -> adenosine 3',5'-bisphosphate + holo-[acyl-carrier protein] (PcpS plays an essential role in both fatty acid and siderophore metabolism)
Substrates and products: CoA + apo-[acyl-carrier protein] -> adenosine 3',5'-bisphosphate + holo-[acyl-carrier protein]
Cloning: expression in Escherichia coli
Names used: PcpS

Zhou, Z.; Cironi, P.; Lin, A.J.; Xu, Y.; Hrvatin, S.; Golan, D.E.; Silver, P.A.; Walsh, C.T.; Yin, J. Genetically encoded short peptide tags for orthogonal protein labeling by Sfp and AcpS phosphopantetheinyl transferases (2007), ACS Chem. Biol., 2, 337-346.
Organisms: Bacillus subtilis, Escherichia coli
Substrates and products: biotin-CoA + DSLEFIASKLA -> D-(biotinyl-4'-phosphopantetheinyl)SLEFIASKLA + ? [Bacillus subtilis, Escherichia coli]; biotin-CoA + GDSLDMLEWSLM -> GD-(biotinyl-4'-phosphopantetheinyl)SLDMLEWSLM + ? [Bacillus subtilis, Escherichia coli]; biotin-CoA + GDSLSWLLRCLN -> GD-(biotinyl-4'-phosphopantetheinyl)SLSWLLRCLN + ? [Bacillus subtilis, Escherichia coli]; biotin-CoA + GDSLSWLLRLLN -> GD-(biotinyl-4'-phosphopantetheinyl)SLSWLLRLLN + ? [Bacillus subtilis, Escherichia coli]; biotin-CoA + GDSLSWLLRSLN -> GD-(biotinyl-4'-[N-{2-[2-(2-aminoethoxy)ethoxy]ethyl}-3-(2,5-dioxopyrrolidin-1-yl)propanamide]phosphopantetheinyl)SLSWLLRSLN + ? [Bacillus subtilis, Escherichia coli]; biotin-CoA + GDSLSWLVRCLN -> GD-(biotinyl-4'-phosphopantetheinyl)SLSWLVRCLN + ? [Bacillus subtilis, Escherichia coli]; biotin-CoA + GDSLSWLVRLLN -> GD-(biotinyl-4'-phosphopantetheinyl)SLSWLVRLLN + ? [Bacillus subtilis, Escherichia coli]
KM: 0.0515 mM for GDSLSWLLRLLN [Bacillus subtilis]; 0.0618 mM for GDSLSWLVRLLN [Bacillus subtilis]; 0.076 mM for GDSLSWLLRLLN [Escherichia coli]; 0.0772 mM for GDSLSWLVRCLN [Escherichia coli]; 0.105 mM for GDSLSWLVRLLN [Escherichia coli]; 0.108 mM for GDSLSWLLRCLN [Escherichia coli]; 0.117 mM for GDSLDMLEWSLM [Escherichia coli]; 0.12 mM for GDSLSWLLRCLN [Bacillus subtilis]; 0.123 mM for DSLEFIASKLA [Bacillus subtilis]; 0.139 mM for GDSLSWLVRCLN [Bacillus subtilis]; 0.221 mM for GDSLSWLLRSLN [Bacillus subtilis]; 0.242 mM for DSLEFIASKLA [Escherichia coli]; 0.254 mM for GDSLSWLLRSLN [Escherichia coli]; 0.534 mM for GDSLDMLEWSLM [Bacillus subtilis]
kcat: 0.0005 s-1 for GDSLSWLVRLLN [Escherichia coli]; 0.0005 s-1 for GDSLSWLLRLLN [Escherichia coli]; 0.0007 s-1 for GDSLSWLVRCLN [Escherichia coli]; 0.001 s-1 for GDSLSWLLRCLN [Escherichia coli]; 0.0013 s-1 for GDSLSWLLRSLN [Escherichia coli]; 0.004 s-1 for GDSLDMLEWSLM [Bacillus subtilis]; 0.013 s-1 for DSLEFIASKLA [Escherichia coli]; 0.03 s-1 for GDSLDMLEWSLM [Escherichia coli]; 0.05 s-1 for GDSLSWLVRLLN [Bacillus subtilis]; 0.07 s-1 for GDSLSWLVRCLN [Bacillus subtilis]; 0.14 s-1 for GDSLSWLLRSLN [Bacillus subtilis]; 0.17 s-1 for GDSLSWLLRCLN [Bacillus subtilis]; 0.17 s-1 for GDSLSWLLRLLN [Bacillus subtilis]; 0.18 s-1 for DSLEFIASKLA [Bacillus subtilis]
Application: biotechnology (identification of short peptide tags of 12 residues as efficient substrate for site-specific protein labeling catalyzed by enzyme) [Bacillus subtilis, Escherichia coli]

Orikasa, Y.; Nishida, T.; Hase, A.; Watanabe, K.; Morita, N.; Okuyama, H. A phosphopantetheinyl transferase gene essential for biosynthesis of n-3 polyunsaturated fatty acids from Moritella marina strain MP-1 (2006), FEBS Lett., 580, 4423-4429.
Organisms: Moritella marina, Moritella marina MP-1
Natural substrates and products: enzyme is required for production of n-3 polyunsaturated fatty acids [Moritella marina, Moritella marina MP-1]
Subunits: x * 33460, calculated, x * 33000, SDS-PAGE [Moritella marina]
Molecular weight: 33000 Da (x * 33460, calculated, x * 33000, SDS-PAGE) [Moritella marina]; 33460 Da (x * 33460, calculated, x * 33000, SDS-PAGE) [Moritella marina]

McAllister, K.A.; Peery, R.B.; Zhao, G. Acyl carrier protein synthases from Gram-negative, Gram-positive, and atypical bacterial species: Biochemical and structural properties and physiological implications (2006), J. Bacteriol., 188, 4737-4748.
Organisms: Escherichia coli, Mycoplasma pneumoniae, Streptococcus pneumoniae
Protein: acpS (P24224) [Escherichia coli]
Substrates and products: acetoacetyl-CoA + apo-[acyl-carrier protein] -> ? + holo-[acyl-carrier protein] [Streptococcus pneumoniae, Mycoplasma pneumoniae, Escherichia coli]; acetyl-CoA + apo-[acyl-carrier protein] -> CoA + acetyl-[acyl-carrier protein] [Streptococcus pneumoniae, Mycoplasma pneumoniae, Escherichia coli]; butyryl-CoA + apo-[acyl-carrier protein] -> ? + holo-[acyl-carrier protein] [Streptococcus pneumoniae, Mycoplasma pneumoniae, Escherichia coli]; CoA + apo-[acyl-carrier protein] -> adenosine 3',5'-bisphosphate + holo-[acyl-carrier protein] [Streptococcus pneumoniae, Mycoplasma pneumoniae, Escherichia coli]; crotonyl-CoA + apo-[acyl-carrier protein] -> ? + holo-[acyl-carrier protein] [Streptococcus pneumoniae, Mycoplasma pneumoniae]; decanoyl-CoA + apo-[acyl-carrier protein] -> ? + holo-[acyl-carrier protein] [Streptococcus pneumoniae, Mycoplasma pneumoniae]; malonyl-CoA + apo-[acyl-carrier protein] -> ? + holo-[acyl-carrier protein] [Streptococcus pneumoniae, Mycoplasma pneumoniae, Escherichia coli]; myristoleoyl-CoA + apo-[acyl-carrier protein] -> ? + holo-[acyl-carrier protein] [Streptococcus pneumoniae]; myristoyl-CoA + apo-[acyl-carrier protein] -> ? + holo-[acyl-carrier protein] [Streptococcus pneumoniae, Mycoplasma pneumoniae]; palmitoleoyl-CoA + apo-[acyl-carrier protein] -> ? + holo-[acyl-carrier protein] [Streptococcus pneumoniae, Mycoplasma pneumoniae]; palmitoyl-CoA + apo-[acyl-carrier protein] -> ? + holo-[acyl-carrier protein] [Streptococcus pneumoniae]
KM: 0.0008 mM for apo-[acyl-carrier protein] (pH 7.5, 22°C) [Mycoplasma pneumoniae]; 0.0009 mM for palmitoleoyl-CoA (pH 7.5, 22°C) [Mycoplasma pneumoniae]; 0.001 mM for myristoyl-CoA (pH 7.5, 22°C) [Streptococcus pneumoniae]; 0.0012 mM for palmitoyl-CoA (pH 7.5, 22°C) [Streptococcus pneumoniae]; 0.0013 mM for apo-[acyl-carrier protein] (pH 7.5, 22°C) [Escherichia coli]; 0.0014 mM for decanoyl-CoA (pH 7.5, 22°C) [Mycoplasma pneumoniae]; 0.0015 mM for decanoyl-CoA (pH 7.5, 22°C) [Streptococcus pneumoniae]; 0.0016 mM for palmitoleoyl-CoA (pH 7.5, 22°C) [Streptococcus pneumoniae]; 0.0018 mM for myristoyl-CoA (pH 7.5, 22°C) [Mycoplasma pneumoniae]; 0.0018 mM for apo-[acyl-carrier protein] (pH 7.5, 22°C) [Streptococcus pneumoniae]; 0.0025 mM for myristoleoyl-CoA (pH 7.5, 22°C) [Streptococcus pneumoniae]; 0.004 mM for CoA (pH 7.5, 22°C) [Streptococcus pneumoniae]; 0.0052 mM for crotonyl-CoA (pH 7.5, 22°C) [Mycoplasma pneumoniae]; 0.007 mM for butyryl-CoA (pH 7.5, 22°C) [Streptococcus pneumoniae]; 0.0071 mM for malonyl-CoA (pH 7.5, 22°C) [Escherichia coli]; 0.0077 mM for acetyl-CoA (pH 7.5, 22°C) [Escherichia coli]; 0.0081 mM for butyryl-CoA (pH 7.5, 22°C) [Escherichia coli]; 0.0088 mM for acetoacetyl-CoA (pH 7.5, 22°C) [Escherichia coli]; 0.0093 mM for CoA (pH 7.5, 22°C) [Escherichia coli]; 0.011 mM for acetyl-CoA (pH 7.5, 22°C) [Streptococcus pneumoniae]; 0.015 mM for malonyl-CoA (pH 7.5, 22°C) [Streptococcus pneumoniae]; 0.018 mM for crotonyl-CoA (pH 7.5, 22°C) [Streptococcus pneumoniae]; 0.019 mM for acetoacetyl-CoA (pH 7.5, 22°C) [Streptococcus pneumoniae]; 0.035 mM for butyryl-CoA (pH 7.5, 22°C) [Mycoplasma pneumoniae]; 0.04 mM for CoA (pH 7.5, 22°C) [Mycoplasma pneumoniae]; 0.043 mM for acetyl-CoA (pH 7.5, 22°C) [Mycoplasma pneumoniae]; 0.051 mM for acetoacetyl-CoA (pH 7.5, 22°C) [Mycoplasma pneumoniae]; 0.094 mM for malonyl-CoA (pH 7.5, 22°C) [Mycoplasma pneumoniae]
kcat: 0.0004 s-1 for malonyl-CoA (pH 7.5, 22°C) [Mycoplasma pneumoniae]; 0.001 s-1 for acetoacetyl-CoA (pH 7.5, 22°C) [Mycoplasma pneumoniae]; 0.002 s-1 for CoA (pH 7.5, 22°C) [Mycoplasma pneumoniae]; 0.002 s-1 for apo-[acyl-carrier protein] (pH 7.5, 22°C) [Mycoplasma pneumoniae]; 0.003 s-1 for myristoyl-CoA (pH 7.5, 22°C) [Mycoplasma pneumoniae]; 0.003 s-1 for palmitoleoyl-CoA (pH 7.5, 22°C) [Mycoplasma pneumoniae]; 0.004 s-1 for butyryl-CoA (pH 7.5, 22°C) [Mycoplasma pneumoniae]; 0.004 s-1 for decanoyl-CoA (pH 7.5, 22°C) [Mycoplasma pneumoniae]; 0.005 s-1 for crotonyl-CoA (pH 7.5, 22°C) [Mycoplasma pneumoniae]; 0.009 s-1 for acetyl-CoA (pH 7.5, 22°C) [Mycoplasma pneumoniae]; 0.1 s-1 for malonyl-CoA (pH 7.5, 22°C) [Streptococcus pneumoniae, Escherichia coli]; 0.2 s-1 for acetyl-CoA (pH 7.5, 22°C) [Streptococcus pneumoniae]; 0.2 s-1 for acetoacetyl-CoA (pH 7.5, 22°C) [Streptococcus pneumoniae, Escherichia coli]; 0.2 s-1 for butyryl-CoA (pH 7.5, 22°C) [Escherichia coli]; 0.2 s-1 for crotonyl-CoA (pH 7.5, 22°C) [Streptococcus pneumoniae]; 0.3 s-1 for CoA (pH 7.5, 22°C) [Streptococcus pneumoniae]; 0.3 s-1 for butyryl-CoA (pH 7.5, 22°C) [Streptococcus pneumoniae]; 0.4 s-1 for acetyl-CoA (pH 7.5, 22°C) [Escherichia coli]; 0.4 s-1 for palmitoyl-CoA (pH 7.5, 22°C) [Streptococcus pneumoniae]; 0.4 s-1 for palmitoleoyl-CoA (pH 7.5, 22°C) [Streptococcus pneumoniae]; 0.5 s-1 for myristoyl-CoA (pH 7.5, 22°C) [Streptococcus pneumoniae]; 0.5 s-1 for decanoyl-CoA (pH 7.5, 22°C) [Streptococcus pneumoniae]; 0.5 s-1 for myristoleoyl-CoA (pH 7.5, 22°C) [Streptococcus pneumoniae]; 0.6 s-1 for apo-[acyl-carrier protein] (pH 7.5, 22°C) [Streptococcus pneumoniae]; 0.7 s-1 for apo-[acyl-carrier protein] (pH 7.5, 22°C) [Escherichia coli]; 1 s-1 for CoA (pH 7.5, 22°C) [Escherichia coli]
Subunits: dimer (2 * 15000, SDS-PAGE) [Mycoplasma pneumoniae, Escherichia coli]
Molecular weight: 15000 Da (2 * 15000, SDS-PAGE) [Mycoplasma pneumoniae, Escherichia coli]; 29000 Da (gel fitlration) [Mycoplasma pneumoniae, Escherichia coli]
Purification: recombinant enzyme [Streptococcus pneumoniae, Mycoplasma pneumoniae, Escherichia coli]

Huang, Y.; Wendt-Pienkowski, E.; Shen, B. A dedicated phosphopantetheinyl transferase for the fredericamycin polyketide synthase from Streptomyces griseus (2006), J. Biol. Chem., 281, 29660-29668.
Organisms: Streptomyces griseus
Protein: acpS (Q2MGB1)
Natural substrates and products: enzyme is involved in fredericamycin biosynthesis
Substrates and products: CoA + apo-[fredericamycin H acyl-carrier protein] -> adenosine 3',5'-bisphosphate + holo-[fredericamycin acyl-carrier protein]; CoA + apo-[tetracenomycin M acyl-carrier protein] -> adenosine 3',5'-bisphosphate + holo-[tetracenomycin M acyl-carrier protein]
KM: 0.0058 mM for apo-[fredericamycin H acyl-carrier protein] (pH 8.0, 37°C); 0.1 mM for apo-[tetracenomycin M acyl-carrier protein] (pH 8.0, 37°C)
kcat: 0.75 s-1 for apo-[fredericamycin H acyl-carrier protein] (pH 8.0, 37°C); 0.95 s-1 for apo-[fredericamycin H acyl-carrier protein] (pH 8.0, 37°C)
Variants: enzyme inactivation mutant shows 93% reduction in fredericamycin synthesis
Subunits: x * 59807, calculated, x * 60000, SDS-PAGE
Molecular weight: 59807 Da (x * 59807, calculated, x * 60000, SDS-PAGE); 60000 Da (x * 59807, calculated, x * 60000, SDS-PAGE)
pH optimum: 8
pI: 12 (calculated)

Gong, H.; Murphy, A.; McMaster, C.R.; Byers, D.M. Neutralization of acidic residues in helix II stabilizes the folded conformation of acyl carrier protein and variably alters its function with different enzymes (2007), J. Biol. Chem., 282, 4494-4503.
Organisms: Vibrio harveyi
Substrates and products: D35 in site A of acyl carrier protein is critical for enzyme activity

De Lay, N.R.; Cronan, J.E. A genome rearrangement has orphaned the Escherichia coli K-12 AcpT phosphopantetheinyl transferase from its cognate Escherichia coli O157:H7 substrates (2006), Mol. Microbiol., 61, 232-242.
Organisms: Escherichia coli
Protein: isoform AcpT
Natural substrates and products: isoform AcpT modifies two carrier proteins encoded in O-island 138, a cluster of fatty acid biosynthesis-like genes
Variants: isoform AcpT cannot functially replace isoform AcpS. However, in the absence of AcpS activity, isoform AcpT allows very slow growth
Names used: AcpT

Bunkoczi, G.; Pasta, S.; Joshi, A.; Wu, X.; Kavanagh, K.L.; Smith, S.; Oppermann, U. Mechanism and substrate recognition of human holo ACP synthase (2007), Chem. Biol., 14, 1243-1253.
Organisms: Homo sapiens
Protein: AASDHPPT (Q9NRN7)
Reaction and mechanism: CoA-[4'-phosphopantetheine] + an apo-[acyl-carrier protein] = adenosine 3',5'-bisphosphate + an [acyl-carrier protein] (sequential binding mechanism: initial CoA- and Mg2+-binding followed by binding of acyl-carrier protein (ACP), nucleophilic attack of ACP-serine-hydroxylate on beta-phosphate of CoA followed by charge migration, Lys185-protonation, diphosphate-cleavage, and product dissociation, rate limiting step: release of 3',5'-ADP, key acid/base catalysts: residues E181 (CoA-binding) and K185 (Mg2+-binding))
Natural substrates and products: CoA-[4'-phosphopantetheine] + apo-[acyl-carrier protein] -> adenosine 3',5'-bisphosphate + holo-[acyl-carrier protein]
Substrates and products: apo-[acyl-carrier protein] + acetyl-CoA -> CoA + acetyl-[acyl-carrier protein] (pH 7, 37°C; product: reaction stop by 10% trichloroacetic acid, limited release of 3,5-ADP by interactions with guanidinium moieties of R74 and R86)
Metals and ions: Mg2+ (nonessential for binding of coenzyme A (CoA))
KM: for acetyl-CoA (double mutant Q112E, E181Q, Kcat/KM: 0.2 1/min/mM); for Mg2+ (mutant D129A, Kcat/KM: 0.0001 1/min/mM); for acetyl-CoA (mutant D129A, Kcat/KM: 0.04 1/min/mM); for Mg2+ (mutant E181A, Kcat/KM: 0.001 1/min/mM); for acetyl-CoA (mutant E181A, Kcat/KM: 0.9 1/min/mM); for Mg2+ (mutant E181Q, Kcat/KM: 0.005 1/min/mM); for acetyl-CoA (mutant E181Q, Kcat/KM: 0.5 1/min/mM); for Mg2+ (mutant H111A, Kcat/KM: 0.21 1/min/mM); for acetyl-CoA (mutant H111A, Kcat/KM: 64.2 1/min/mM); for Mg2+ (mutant K185A, Kcat/KM: 0.016 1/min/mM); for acetyl-CoA (mutant K185A, Kcat/KM: 0.6 1/min/mM); for Mg2+ (mutant Q112E, E181Q, Kcat/KM: 0.0002 1/min/mM); for Mg2+ (mutant Q112E, Kcat/KM: 1.76 1/min/mM); for acetyl-CoA (mutant Q112E, Kcat/KM: 46.8 1/min/mM); for Mg2+ (mutant R47A, Kcat/KM: 14.5 1/min/mM); for acetyl-CoA (mutant R47A, Kcat/KM: 447 1/min/mM); for acetyl-CoA (mutant R86A, Kcat/KM: 146 1/min/mM); for Mg2+ (mutant R86A, Kcat/KM: 4.8 1/min/mM); for Mg2+ (wild-type, Kcat/KM: 32.7 1/min/mM); for acetyl-CoA (wild-type, Kcat/KM: 578 1/min/mM); 0.0247 mM for acetyl-CoA (+/-0.0036 mM, mutant K185A); 0.0249 mM for acetyl-CoA (+/-0.003 mM, wild-type); 0.0454 mM for acetyl-CoA (+/-0.0038 mM, mutant E181A); 0.047 mM for acetyl-CoA (+/-0.023 mM, mutant Q112E); 0.076 mM for acetyl-CoA (+/-0.0038 mM, mutant R47A); 0.081 mM for acetyl-CoA (+/-0.0013 mM, mutant E181Q); 0.093 mM for acetyl-CoA (+/-0.001 mM, double mutant Q112E, E181Q); 0.095 mM for acetyl-CoA (+/-0.033 mM, mutant H111A); 0.142 mM for acetyl-CoA (+/-0.035 mM, mutant D129A); 0.399 mM for acetyl-CoA (+/-0.041 mM, mutant R86A); 0.44 mM for Mg2+ (+/-0.04 mM, wild-type); 0.75 mM for Mg2+ (+/-0.24 mM, mutant Q112E); 1.1 mM for Mg2+ (+/-0.1 mM, mutant K185A); 3.3 mM for Mg2+ (+/-1 mM, mutant R47A); 4.6 mM for Mg2+ (+/-0.3 mM, mutant D129A); 7.6 mM for Mg2+ (+/-4.6 mM, mutant E181Q); 15 mM for Mg2+ (+/-3 mM, mutant R86A); 18.3 mM for Mg2+ (+/-0.7 mM, mutant E181A); 34.5 mM for Mg2+ (+/-5.6 mM, mutant H111A); 104.1 mM for Mg2+ (+/-51 mM, double mutant Q112E, E181Q)
kcat: 0.000098 s-1 for acetyl-CoA (mutant D129A); 0.00025 s-1 for acetyl-CoA (mutant K185A); 0.0003 s-1 for Mg2+ (mutant K185A); 0.00032 s-1 for Mg2+ (double mutant Q112E, E181Q); 0.00038 s-1 for Mg2+ (mutant E181A); 0.0004 s-1 for acetyl-CoA (double mutant Q112E, E181Q); 0.00065 s-1 for Mg2+ (mutant E181Q); 0.0007 s-1 for Mg2+ (mutant D129A); 0.00072 s-1 for acetyl-CoA (mutant E181A); 0.00073 s-1 for acetyl-CoA (mutant E181Q); 0.022 s-1 for Mg2+ (mutant Q112E); 0.037 s-1 for acetyl-CoA (mutant Q112E); 0.102 s-1 for acetyl-CoA (mutant H111A); 0.122 s-1 for Mg2+ (mutant H111A); 0.24 s-1 for Mg2+ (wild-type); 0.24 s-1 for acetyl-CoA (wild-type); 0.57 s-1 for acetyl-CoA (mutant R47A); 0.8 s-1 for Mg2+ (mutant R47A); 0.973 s-1 for acetyl-CoA (mutant R86A); 1.2 s-1 for Mg2+ (mutant R86A)
Variants: D129A (reduced Mg2+ affinity and catalytic efficiency, D129 plays a role in Mg2+-coordination); E181A (significant loss in enzyme activity, reduced Mg2+ affinity and catalytic efficiency); E181Q (significant loss in enzyme activity, reduced Mg2+ affinity (20fold) and catalytic efficiency (300fold)); K185 (significant loss in enzyme activity, reduced catalytic efficiency); Q112E (slightly reduced catalytic efficiency); Q112E, E181Q (double mutant, reduced Mg2+ affinity (200fold) and catalytic efficiency); R47A (reduced coenzymeA and Mg2+ affinity, increased catalytic efficiency); R86A (reduced coenzymeA and Mg2+ affinity, increased catalytic efficiency)
Crystal structure: apo-PPT (PDB: 2BYD) or in complex with coenzyme A (CoA, 5 mM) and Mg2+ (20 mM) (PDB: 2C43) or coenzyme A (2.5 mM) and acyl-carrier protein (S2156A mutant of ACP domain of fatty acid synthase) (PDB: 2CG5), precipitant: 14% PEG3350 and 0.05 M H3Cit/Na3Cit pH 5.7 or 2 M NaCl and 10% PEG6000 (complexes), apo-PPT: space group: P2(1)2(1)2(1), unit cell parameters: a: 63.78, b: 69.95, c: 71.24, alpha/beta fold with pseudo 2fold symmetry, N-terminal beta sheet (residues 91-116) connected to C-terminal beta sheet (residues 207-239) by a one residue linker and unique N-terminal and C-terminal extensions of 13 and 52 amino acids, respectively, PPT-CoA complex: space group: P2(1)2(1)2(1), unit cell parameters: a: 65.59, b: 68.96, c: 70.75, CoA-binding at the interface of N- and C-terminal domain mediated by PPT residues 47, 86, 110, 111, 185 (hydrophobic interactions, hydrogen bonds and salt bridges), and independent of Mg2+, Mg2+ bound through PPT residues 181 and 129 and coordinated by a water molecule, PPT-CoA-ACP complex: space group: P3(2)21, unit cell parameters: a, b: 69.36, c: 184.7, ACP-binding in the cleft between N- and C-terminal domain causes their rotation and slight closure, and is facilitated predominantly by hydrophobic interactions with PPT residues 51-54, 191, 144-148, 173, and 177 and a few polar interactions, disorder of C-terminal coil (residues 290-305), lack of Mg2+
Cloning: in pCOEX1 for expression with TEV protease-cleavable N-terminal hexa-His-tag in Escherichia coli BL21(DE3)-R3
Purification: from bacterial lysate by immobilized metal affinity chromatography followed by gel filtration chromatography on Superdex200 HiLoad 26/60 column and concentration to 20 mg/ml or anion exchange chromatography and dialysis
Application: molecular biology (insights in molecular architecture and reaction mechanism of group II PPTs in contrast to group I PPTs (bacterial) enable screening for antibacterial agents which specifically inhibit bacterial PPTs)
Names used: holo ACP synthase; phosphopantetheinyl transferase (close to the class two phosphopantetheinyl transferase Sfp from Bacillus subtilis); PPT

Strickland, K.C.; Hoeferlin, L.A.; Oleinik, N.V.; Krupenko, N.I.; Krupenko, S.A. Acyl carrier protein-specific 4-phosphopantetheinyl transferase activates 10-formyltetrahydrofolate dehydrogenase (2010), J. Biol. Chem., 285, 1627-1633.
Organisms: Homo sapiens
Substrates and products: CoA-[4'-phosphopantetheine] + apo-[FDH protein] -> adenosine 3',5'-bisphosphate + holo-[FDH protein] (the enzyme modifies the apo-FDH protein at serine 354 and activates its catalysis)
Cofactors: 4'-phosphopantetheine
Function: malfunction (enzyme silencing by small interfering RNA in A-549 cells prevents FDH modification. Enzyme-silenced cells demonstrate significantly reduced proliferation and undergo strong G1 arrest)
Source tissue: A-549 cell
Subunits: x * 35000, recombinant His-tagged enzyme, SDS-PAGE
Molecular weight: 35000 Da (x * 35000, recombinant His-tagged enzyme, SDS-PAGE)
Cloning: expressed in Escherichia coli BL21(DE3)-codon plus cells
Names used: acyl carrier protein-specific 4'-phosphopantetheinyl transferase; PPT

Jiang, H.; Wang, Y.Y.; Ran, X.X.; Fan, W.M.; Jiang, X.H.; Guan, W.J.; Li, Y.Q. Improvement of natamycin production by engineering of phosphopantetheinyl transferases in Streptomyces chattanoogensis L10 (2013), Appl. Environ. Microbiol., 79, 3346-3354.
Organisms: Streptomyces chattanoogensis, Streptomyces chattanoogensis L10
Protein: H9N836, acpS (H9N839) [Streptomyces chattanoogensis, Streptomyces chattanoogensis L10]
Substrates and products: CoA-[4'-phosphopantetheine] + apo-[acyl-carrier protein] -> adenosine 3',5'-bisphosphate + holo-[acyl-carrier protein] [Streptomyces chattanoogensis, Streptomyces chattanoogensis L10]; the enzyme catalyzes the phosphopantetheinylation of acyl carrier proteins in both type I polyketide synthases and type II polyketide synthases [Streptomyces chattanoogensis, Streptomyces chattanoogensis L10]; the enzyme catalyzes the phosphopantetheinylation of acyl carrier proteins in type II polyketide synthases and fatty acid synthases [Streptomyces chattanoogensis, Streptomyces chattanoogensis L10]
Cofactors: 4'-phosphopantetheine [Streptomyces chattanoogensis]
Function: malfunction (inactivation of the enzyme abolishes production of natamycin but not the spore pigment) [Streptomyces chattanoogensis]; physiological function (overexpression of the enzyme not only increases the natamycin production by about 40% but also accelerates productions of both natamycin and the spore pigment) [Streptomyces chattanoogensis]
Cloning: expressed in Escherichia coli BL21(DE3) cells [Streptomyces chattanoogensis]
Purification: Ni-NTA agarose column chromatography [Streptomyces chattanoogensis]
Names used: AcpS [Streptomyces chattanoogensis]; phosphopantetheinyl transferase [Streptomyces chattanoogensis]; PPT [Streptomyces chattanoogensis]; PPTase [Streptomyces chattanoogensis]